Kinetic measurements of one enzymatic reaction
Pseudomonas fluorescens: 4-hydroxyacetophenone monooxygenase (EC 1.14.13.84), hapE (Q93TJ5). Source: Substrate specificity and enantioselectivity of 4-hydroxyacetophenone monooxygenase (PMID 12514023).
  forward direction; cofactor FAD; rate law Michaelis-Menten; recombinant; pH 7.5, 30 °C; kcat/Km(Hydroxyacetone) 140 M^-1 s^-1, concentration(Hydroxyacetone) 0 to 0.02 M, Km(Hydroxyacetone) 0.029 ± 0.003 M, concentration(NADPH) 0.00025 M, kcat 4.1 ± 0.3 s^-1

Reaction: H+ + NADPH + O2 + Hydroxyacetone <-> Unknown + H2O + NADP+ (SABIO-RK)